# MYBL1 (MYB proto-oncogene like 1)

Organism: Homo sapiens
Source: OmniPath curated transcription factor targets

Targets, with the resources that list them (2):
- DHRS2 (dehydrogenase/reductase 2): CollecTRI, DoRothEA, ExTRI, NTNU.Curated, RegNetwork, TRED, TRRUST; PMID 15105423
- NUCLEOLIN (nucleolin multifunctional protein): CollecTRI, DoRothEA, RegNetwork, TRED, TRRUST; PMID 10660576
